EC 1.11.1.9: glutathione peroxidase (BRENDA) (part 3 of 8)
Reaction: 2 glutathione + H2O2 = glutathione disulfide + 2 H2O

Substrates and products:
- Gpx3 protects glutamine synthetase from non-enzymatic proteolysis; Saccharomyces cerevisiae, Saccharomyces cerevisiae YPH499 [Lee 2007]
- N-ribosyl-1-glutathione can not be used as substrate; Homo sapiens [Januel 2003]
- compounds N-hydroxy-4-((3-oxobenzo[d][1,2]selenazol-2(3H)-yl)methyl)benzamide and N-hydroxy-4-(1-(3-oxobenzo[d][1,2]selenazol-2(3H)-yl)ethyl)benzamide demonstrate good catalytic peroxidase-like activity, with rate values that are similar to ebselen's value. Compound N-hydroxy-4-((3-oxobenzo[d][1,2]selenazol-2(3H)-yl)methyl)benzamide is a histone deacetylase inhibitor, possessing rapid hydrogen peroxide scavenging activity and good free oxygen radical absorbance capacity; synthetic construct [Hu 2018]
- does not accept thioredoxin as hydrogen donor; Mus musculus [Savaskan 2007a]
- enzyme shows substrate preference against organic hydroperoxides, such as cumene-OOH and t-butyl-OOH, and low activity against H2O2; Cryptosporidium parvum, Cryptosporidium parvum Iowa II [Kang 2014]
- glutathione peroxidase 3 of Saccharomyces cerevisiae regulates the activity of methionine sulfoxide reductase in a redox state-dependent way; Saccharomyces cerevisiae [Kho 2006]
- substrate H2O2 is preferred over cumene hydroperoxide and t-butyl hydroperoxide, both isoform Gpx1 and Gpx2; Hyalomma dromedarii [Ibrahim 2016]
- the enzyme does not metabolise H2O2; Globodera rostochiensis [Jones 2004]
- 1-palmitoyl-2-(13-hydroperoxy-cis-9, trans-11-octadecadienoyl)-L-3-phosphatidylcholine + 2 GSH -> 1-palmitoyl-2-(13-hydroxy-cis-9, trans-11-octadecadienoyl)-L-3-phosphatidylcholine + GSSG + H2O; Homo sapiens [Song 2014]
- 2 glutathione + cumene hydroperoxide -> glutathione disulfide + 2-phenylpropan-2-ol + H2O; synthetic construct [Hu 2018]
- 2 glutathione + cumene hydroperoxide -> glutathione disulfide + 2-phenylpropan-2-ol + H2O (83% of the activity with H2O2); Camelus dromedarius [Chafik 2019]
- 2 glutathione + H2O2 -> glutathione disulfide + 2 H2O; Pseudoalteromonas sp. ANT506, Homo sapiens, Cryptosporidium parvum, Cryptosporidium parvum Iowa II, Hyalomma dromedarii, Mus musculus [Wang 2017a, Guo 2014, Kang 2014, Ibrahim 2016, Song 2014, Razygraev 2018]
- 2 glutathione + H2O2 -> glutathione disulfide + H2O; Camelus dromedarius [Chafik 2019]
- 2 glutathione + H2O2 <=> glutathione disulfide + 2 H2O; Saccharomyces boulardii (nom. inval.), synthetic construct [Badr 2021, Hu 2018]
- 2 glutathione + tert-butyl hydroperoxide -> glutathione disulfide + tert-butyl alcohol + H2O; synthetic construct [Hu 2018]
- 2 glutathione + tert-butyl hydroperoxide -> glutathione disulfide + tert-butyl alcohol + H2O (87% of the activity with H2O2); Camelus dromedarius [Chafik 2019]
- arachidonic acid 15-hydroperoxide + GSH -> 15-hydroxyarachidonic acid + GSSG; Rattus norvegicus [Hiratsuka 1997]
- cholesterol 5alpha-hydroperoxide + GSH -> 5alpha-hydroxycholesterol + GSSG; Rattus norvegicus [Hiratsuka 1997]
- cholesterol 7alpha-hydroperoxide + GSH -> 7alpha-hydroxycholesterol + GSSG; Rattus norvegicus [Hiratsuka 1997]
- cholesterol 7beta-hydroperoxide + GSH -> 7beta-hydroxycholesterol + GSSG; Rattus norvegicus [Hiratsuka 1997]
- cumene hydroperoxide + 2 2-nitro-5-sulfanylbenzoic acid -> 2-phenylpropan-2-ol + 3,3'-disulfanediylbis(6-nitrobenzoic acid) + H2O; synthetic construct [Yin 2015]
- cumene hydroperoxide + 2 4-nitrobenzenethiol -> 2-phenylpropan-2-ol + 1,1'-disulfanediylbis(4-nitrobenzene) + H2O; synthetic construct [Yin 2015]
- cumene hydroperoxide + 2 GSH -> 2-phenylpropan-2-ol + GSSG + H2O; synthetic construct, Symbiodinium sp. clade A ex Anemonia viridis, Cryptosporidium parvum, Cryptosporidium parvum Iowa II, Hyalomma dromedarii, Oryza sativa [Jiao 2015, Pey 2017, Yin 2015, Kang 2014, Ibrahim 2016, Wang 2017b]
- cumene hydroperoxide + 2-nitro-5-sulfanylbenzoic acid -> 2-phenylpropan-2-ol + 3,3'-disulfanediylbis(6-nitrobenzoic acid) + H2O; synthetic construct [Jiao 2015]
- cumene hydroperoxide + GSH -> 2-phenylpropan-2-ol + GSSG + H2O; Globodera rostochiensis, Saccharomyces cerevisiae [Jones 2004, Bai 2004]
- cumene hydroperoxide + GSH -> ?; Homo sapiens, Sus scrofa [Charmagnol 1983, Jacobson 2007, Jelezarsky 2008]
- cumene hydroperoxide + H2O2 -> ?; Piaractus mesopotamicus [Cunha Bastos 2007]
- glutathione + cumene hydroperoxide -> ?; Rattus norvegicus [Gallo 2009]
- glutathione + ROOH -> glutathione disulfide + ROH + H2O; Bos taurus, Mus musculus, Homo sapiens [Ladenstein 1979, Savaskan 2007a, He 2009]
- glutathione + ROOH -> glutathione disulfide + ROH + H2O (gamma-glutamyl-L-cysteine-methyl ester has 26% of glutathione activity); Bos taurus [Flohe 1971b]
- glutathione + tert-butyl hydroperoxide -> ?; Rattus norvegicus [Maseko 2014]
- glutathione disulfide + 2 H2O <=> 2 glutathione + H2O2; Saccharomyces boulardii (nom. inval.) [Badr 2021]
- H2O2 + 2 GSH -> H2O + GSSG; Oryza sativa [Wang 2017b]
- H2O2 + cumene peroxide -> ?; Thunnus maccoyii [Thompson 2006]
- H2O2 + cumene peroxide -> ? (activity of seleno-glutathione transferase); Lucilia cuprina [Yu 2005]
- H2O2 + GSH -> H2O + GSSG; Haemophilus influenzae, Haemophilus influenzae RD, Saccharomyces cerevisiae, Thunnus maccoyii, Bos taurus, Homo sapiens, Saccharomyces cerevisiae YPH499, Rattus norvegicus, Equus caballus, Piaractus mesopotamicus, Mus musculus, Schistosoma mansoni, Paragonimus westermani, Brugia pahangi, Schistosoma japonicum, Metapenaeus ensis [Pauwels 2003, Bai 2004, Thompson 2006, Ballihaut 2007, Toppo 2008, Lee 2007, Bertelsmann 2007, Cunha Bastos 2007, Savaskan 2007a, Schmutzler 2007, Liu 2008, Yu 2007, Robertson 2007, Savaskan 2007b, Chrissobolis 2008, Zheng 2008, Barschak 2007, Durmaz 2007, Prasad 2008, Huo 2008, Ding 2007, Thirunavukkarasu 2008, Sobekova 2009, Shulgin 2008, Bae 2009]
- H2O2 + GSH -> H2O + GSSG; further papers [Wu 2010, Gallo 2009]
- H2O2 + GSH -> H2O + GSSG (activity of seleno-glutathione transferase); Lucilia cuprina [Yu 2005]
- H2O2 + GSH -> H2O + GSSG (instead of tert-butyl hydroperoxide); Mus musculus [Yang 2010]
- H2O2 + ROOH -> H2O + ROH; Homo sapiens [Espinoza 2008]
- H2O2 + thioredoxin -> H2O + ?; Homo sapiens [Toppo 2008]
- L-alpha-phosphatidylcholine hydroperoxide + GSH -> ?; Trypanosoma cruzi [Wilkinson 2002a]
- L-alpha-phosphatidylcholine hydroperoxide + GSH -> ? (not hydrogen peroxide); Brugia pahangi [Tang 1995]
- L-alpha-phosphatidylcholine hydroperoxide + GSH <=> ?; Homo sapiens [Charmagnol 1983]
- L-cysteine + + H2O2 -> cystin + 2 H2O; Saccharomyces boulardii (nom. inval.) [Badr 2021]
- linoleic acid hydroperoxide + GSH -> ?; Rattus norvegicus, Bos taurus, Gallus gallus [Hiratsuka 1997, Marinho 1997, Miyazaki 1996]
- lipid peroxide + GSH -> ? + GSSG; Homo sapiens, Rattus norvegicus [Robertson 2007]
- phosphatidylcholine hydroperoxide + GSH -> ? (in the absence of phospholipase A2); Gallus gallus [Miyazaki 1996]
- phosphatidylcholine hydroperoxide + H2O -> ? (phosphatidylcholine hydroperoxide is a substrate after being previously incubated with 51 mU of phospholipase A2 for 10 min); Piaractus mesopotamicus [Cunha Bastos 2007]
- phosphatidylcholine hydroperoxide + thioredoxin -> ?; Drosophila melanogaster [Tosatto 2008]
- protamine + H2O2 -> ? (snGPx acts as a protamine cysteine thiol peroxidase); Homo sapiens, Rattus norvegicus, Equus caballus [Bertelsmann 2007]
- tert-butyl hydroperoxide + 2 GSH -> tert-butyl alcohol + GSSG + H2O; Thunnus maccoyii, Homo sapiens, Hordeum vulgare, Rattus norvegicus, Mus musculus, Cryptosporidium parvum, Cryptosporidium parvum Iowa II, Hyalomma dromedarii, Oryza sativa [Thompson 2006, Steinbrenner 2006, Haluskova 2009, Yang 2010, Franco 2009, Hidalgo 2014, Kang 2014, Ibrahim 2016, Wang 2017b]
- tert-butyl hydroperoxide + 2 GSH -> tert-butyl alcohol + GSSG + H2O (activity of seleno-glutathione transferase); Lucilia cuprina [Yu 2005]
- tert-butyl hydroperoxide + GSH -> tert-butyl alcohol + GSSG + H2O; Bos taurus, Homo sapiens, Haemophilus influenzae, Haemophilus influenzae RD, Saccharomyces cerevisiae [Park 2003, Suzuki 2002, Pauwels 2003, Bai 2004]
- tert-butylhydroperoxide + 3-carboxy-4-nitrobenzenethiol -> ?; Homo sapiens [Liu 2008]
- tert-butylhydroperoxide + GSH -> ?; Rattus norvegicus [Eybl 2007, Bartel 2007]

Metals and ions:
- induction of cellular selenium-dependent glutathione peroxidase activity: 2.2fold by 0.015 mM Na2SeO3, 1.9fold by 0.1 mM Na2SeO4, 4.3fold by 0.03 mM L-selenocystine. 4.6fold by 0.1 mM L-selenocystine,2-oxoselenazolidine-4(R)-carboxylic acid, 1.4fold by 0.1 mM D-selenocystine,2-oxoselenazolidine-4(R)-carboxylic acid, 2.1fold by 0.1 mM L-selenocystine,2-(RS)-methylselenazolidine-4(R)-carboxylic acid, 1.3fold by 0.1 mM D-L-selenocystine,2-(RS)-methylselenazolidine-4(R)-carboxylic acid, 5.9fold by 0.1 mM L-selenoproline, 1.5fold by Se-methyl-L-selenocysteine, 1.8fold by L-selenomethionine; Cricetulus griseus [Short 2003]
- not inhibitory: 3 M NaCl; Pseudoalteromonas sp. ANT506 [Wang 2017a]
- selenium, zinc and tellurium have no stimulatory effect on glutathione peroxidase; Rattus norvegicus [Eybl 2007]
- Ba2+ (2 mM, 147% of initial activity); Camelus dromedarius [Chafik 2019]
- Ca2+ (2 mM, 150% of initial activity); Camelus dromedarius [Chafik 2019]
- cadmium (in liver, by 24 h, exposure to alow dose of Cd causes 13% loss of Gpx4a expression. At higher dose, Cd leads to 40% decrease in Gpx4a expression. Longer exposure periods cause about 20% loss of liver Gpx4a expression by low Cd dose); Oncorhynchus kisutch [Wang 2012]
- cadmium (olfactory isoform Gpx4b mRNA expression is not extensively modulated by presence of cadmium ions. In liver, by 24 h, exposure to alow dose of Cd causes 18% loss of Gpx4b expression. At higher dose, Cd leads to 37% decrease in Gpx4b expression. Longer exposure periods cause about 22% loss of liver Gpx4b expression by low Cd dose, whereas at higher Cd exposures, a 33% loss in Gpx4b expression is observed); Oncorhynchus kisutch [Wang 2012]
- Co2+ (2 mM, 184% of initial activity); Camelus dromedarius [Chafik 2019]
- Mg2+ (2 mM, 154% of initial activity); Camelus dromedarius [Chafik 2019]
- Mn2+ (221% relative activity); Lateolabrax japonicus [Nagai 2002]
- Se (selenium-dependent enzyme); Bos taurus [Vaisberg 2005]
- selenium; Unio tumidus, Mus musculus, Homo sapiens, Rattus norvegicus, Sus scrofa, Bos taurus, Oryctolagus cuniculus, Canis lupus familiaris, Saccharomyces boulardii (nom. inval.) [Doyen 2006, Drevet 2006, Badr 2021]
- selenium (3.06 mol of selenium per mol of protein); Camelus dromedarius [Chafik 2019]
- selenium (Gpx is a selenium-containing enzyme); Schistosoma mansoni [Dimastrogiovanni 2009]
- selenium (activity depends on selenium); Homo sapiens [Toppo 2008]
- selenium (contains one selenium ion per subunit); Homo sapiens [Jacobson 2007]
- selenium (dependent on); Sus scrofa, Hordeum vulgare, Gobio gobio, Ruditapes philippinarum [Jelezarsky 2008, Liu 2011, Doyen 2012, Zhang 2011]
- selenium (one atom of selenium per subunit); Aloe vera [Sabeh 1994]
- selenium (selenium supplementation (0.2 mg/kg) remarkably improves glutathione peroxidase activity); Gallus gallus [Wang 2009]
- selenium (selenium supplementation by selenoprotein P prevents oxidative damage of human endothelial cells by restoring expression and enzymatic activity of glutathione peroxidase); Homo sapiens [Steinbrenner 2006]
- selenium (selenium-containing enzyme); Mus musculus, Homo sapiens, Rattus norvegicus [Yang 2010]
- selenium (selenium-dependent enzyme); Rattus norvegicus, Homo sapiens [Prabhu 2002, Guo 2015, Guo 2014]
- selenium (selenocysteine); Mammalia, Ovis aries, Bos taurus, Chondrichthyes, aves, Testudines, Homo sapiens, Rattus norvegicus, Schistosoma mansoni [Flohe 1985, Mannervik 1985, Tappel 1984, Ganther 1984, Gunzler 1984, Epp 1983, Flohe 1989, Chu 1993, Hiratsuka 1997, Mei 1996]
- selenium (selenoenzyme); Homo sapiens [Zheng 2008, Takata 2009]
- selenium (selenoprotein); Bos taurus, Homo sapiens, Rattus norvegicus, Equus caballus, Mus musculus [Ballihaut 2007, Bertelsmann 2007, Savaskan 2007a]
- selenium (selenoprotein, selenium is necessary for activity); Rattus norvegicus [Bartel 2007]
- selenium (subtoxic range of selenium (100 nM) concentrations are required to increase and maintain the expression of anti-oxidant selenoproteins glutathione peroxidase GPX1 and GPX4 at a constant level in cultures of human adenocarcinoma cell lines (H460, H1703 and H1944) and in HPL1D, a non-transformed lung epithelial cell line); Homo sapiens [Romanowska 2007]
- selenium (the enzyme contains selenium); Homo sapiens [He 2009]
- selenium selenocysteine; Bos taurus [Ladenstein 1979]
- Zn2+ (2 mM, 166% of initial activity); Camelus dromedarius [Chafik 2019]

References:
[Flohe 1985] Flohe, L. The glutathione peroxidase reaction: molecular basis of the antioxidant function of selenium in mammals (1985), Curr. Top. Cell. Regul., 27, 473-478.
[Mannervik 1985] Mannervik, B. Glutathione peroxidase (1985), Methods Enzymol., 113, 490-495.
[Tappel 1984] Tappel, A.L. Selenium-glutathione peroxidase: properties and synthesis (1984), Curr. Top. Cell. Regul., 24, 87-96.
[Ganther 1984] Ganther, H.E.; Kraus, R.J. Oxidation states of glutathione peroxidase (1984), Methods Enzymol., 107, 593-602.
[Charmagnol 1983] Charmagnol, F.; Sinet, P.M.; Jerome, H. Selenium-dependent and non-selenium-dependent glutathione peroxidases in human tissue extracts (1983), Biochim. Biophys. Acta, 759, 49-57.
[Ladenstein 1979] Ladenstein, R.; Epp, O.; Bartels, K.; Jones, A.; Huber, R. Structure analysis and molecular model of the selenoenzyme glutathione peroxidase at 2.8 A resolution (1979), J. Mol. Biol., 134, 199-218.
[Gunzler 1984] Gunzler, W.A.; Steffens, G.J.; Grossmann, A.; Kim, S.M.A.; อtting, F.; Wendel, A.; Flohe, L. The amino-acid sequence of bovine glutathione peroxidase (1984), Hoppe-Seyler's Z. Physiol. Chem., 365, 195-212.
[Epp 1983] Epp, O.; Ladenstein, R.; Wendel, A. The refined structure of the selenoenzyme glutathione peroxidase at 0.2-nm resolution (1983), Eur. J. Biochem., 133, 51-69.
[Flohe 1971b] Flohe, L.; Gunzler, W.; Jung, G.; Schaich, E.; Schneider, F. Glutathione peroxidase. II. Substrate specificity and inhibitory effects of substrate analogues (1971), Hoppe-Seyler's Z. Physiol. Chem., 352, 159-169.
[Flohe 1989] Flohe, L. The selenoprotein glutathione peroxidase (1989), Coenzymes and cofactors, Glutathione, Chem. Biochem. Med. Aspects Pt. A (Dolphin D, Poulson R, Avromonic O, eds. ) John Wiley & Sons, New York, , 643-731.
[Tang 1995] Tang, L.; Gounaris, K.; Griffiths, C.; Selkirk, M.E. Heterologous expression and enzymic properties of a selenium-independent glutathione peroxidase from the parasitic nematode Brugia pahangi (1995), J. Biol. Chem., 270, 18313-18318.
[Chu 1993] Chu, F.F.; Doroshow, J.H.; Esworthy, R.S. Expression, characterization, and tissue distribution of a new cellular selenium-dependent glutathione peroxidase, GSHPx-GI (1993), J. Biol. Chem., 268, 2571-2576.
[Wilkinson 2002a] Wilkinson, S.R.; Taylor, M.C.; Touitha, S.; Mauricio, I.L.; Meyer, D.J.; Kelly, J.M. TcGPXII, a glutathione-dependent Trypanosoma cruzi peroxidase with substrate specificity restricted to fatty acid and phospholipid hydroperoxides, is localized to the endoplasmic reticulum (2002), Biochem. J., 364, 787-794.
[Hiratsuka 1997] Hiratsuka, A.; Yamane, H.; Yamazaki, S.; Ozawa, N.; Watabe, T. Subunit Ya-specific glutathione peroxidase activity toward cholesterol 7-hydroperoxides of glutathione S-transferases in cytosols from rat liver and skin (1997), J. Biol. Chem., 272, 4763-4769.
[Marinho 1997] Marinho, H.S.; Antunes, F.; Pinto, R.E. Role of glutathione peroxidase and phospholipid hydroperoxide glutathione peroxidase in the reduction of lysophospholipid hydroperoxides (1997), Free Radic. Biol. Med., 22, 871-883.
[Mei 1996] Mei, H.; Thakur, A.; Schwartz, J.; Lo Verde, P.T. Expression and characterization of glutathione peroxidase activity in the human blood fluke Schistosoma mansoni (1996), Infect. Immun., 64, 4299-4306.
[Sabeh 1994] Sabeh, F.; Wright, T.; Norton, S.J. Purification and characterization of a glutathione peroxidase from the Aloe vera plant (1994), Enzyme Protein, 47, 92-98.
[Nagai 2002] Nagai, T.; Yukimoto, T.; Suzuki, N. Glutathione peroxidase from the liver of Japanese sea bass Lateolabrax japonicus (2002), Z. Naturforsch. C, 57, 172-176.
[Miyazaki 1996] Miyazaki, S.; Motoi, Y. Purification and characterisation of chicken liver monomeric glutathione peroxidase (1996), Br. Poult. Sci., 37, 651-660.
[Januel 2003] Januel, C.; Fay, L.B.; Ruggiero, D.; Lagarde, M.; Vericel, E. Covalent coupling of reduced glutathione with ribose: loss of cosubstrate ability to glutathione peroxidase (2003), Biochim. Biophys. Acta, 1620, 125-132.
[Park 2003] Park, Y.S.; Koh, Y.H.; Takahashi, M.; Miyamoto, Y.; Suzuki, K.; Dohmae, N.; Takio, K.; Honke, K.; Taniguchi, N. Identification of the binding site of methylglyoxal on glutathione peroxidase: methylglyoxal inhibits glutathione peroxidase activity via binding to glutathione binding sites Arg 184 and 185 (2003), Free Radic. Res., 37, 205-211.
[Jones 2004] Jones, J.T.; Reavy, B.; Smant, G.; Prior, A.E. Glutathione peroxidases of the potato cyst nematode Globodera rostochiensis (2004), Gene, 324, 47-54.
[Prabhu 2002] Prabhu, H.R. In vivo inhibition of selenium dependent glutathione peroxidase and superoxide dismutase in rats by diethyldithiocarbamate (2002), Indian J. Exp. Biol., 40, 258-261.
[Suzuki 2002] Suzuki, K.; Koike, H.; Matsui, H.; Ono, Y.; Hasumi, M.; Nakazato, H.; Okugi, H.; Sekine, Y.; Oki, K.; Ito, K.; Yamamoto, T.; Fukabori, Y.; Kurokawa, K.; Yamanaka, H. Genistein, a soy isoflavone, induces glutathione peroxidase in the human prostate cancer cell lines LNCaP and PC-3 (2002), Int. J. Cancer, 99, 846-852.
[Pauwels 2003] Pauwels, F.; Vergauwen, B.; Vanrobaeys, F.; Devreese, B.; Van Beeumen, J.J. Purification and characterization of a chimeric enzyme from Haemophilus influenzae Rd that exhibits glutathione-dependent peroxidase activity (2003), J. Biol. Chem., 278, 16658-16666.
[Bai 2004] Bai, M.; Zhou, J.M.; Perrett, S. The yeast prion protein Ure2 shows glutathione peroxidase activity in both native and fibrillar forms (2004), J. Biol. Chem., 279, 50025-50030.
[Short 2003] Short, M.D.; Xie, Y.; Li, L.; Cassidy, P.B.; Roberts, J.C. Characteristics of selenazolidine prodrugs of selenocysteine: toxicity and glutathione peroxidase induction in V79 cells (2003), J. Med. Chem., 46, 3308-3313.
[Kho 2006] Kho, C.W.; Lee, P.Y.; Bae, K.H.; Cho, S.; Lee, Z.W.; Park, B.C.; Kang, S.; Lee, d.o.H.; Park, S.G. Glutathione peroxidase 3 of Saccharomyces cerevisiae regulates the activity of methionine sulfoxide reductase in a redox state-dependent way (2006), Biochem. Biophys. Res. Commun., 348, 25-35.
[Yu 2005] Yu, H.; Liu, J.; Liu, X.; Zang, T.; Luo, G.; Shen, J. Kinetic studies on the glutathione peroxidase activity of selenium-containing glutathione transferase (2005), Comp. Biochem. Physiol. B, 141B, 382-389.
[Thompson 2006] Thompson, J.L.; Thomas, P.M.; Schuller, K.A. Purification and properties of a glutathione peroxidase from Southern bluefin tuna (Thunnus maccoyii) liver (2006), Comp. Biochem. Physiol. B, 144B, 86-93.
[Doyen 2006] Doyen, P.; Vasseur, P.; Rodius, F. Identification, sequencing and expression of selenium-dependent glutathione peroxidase transcript in the freshwater bivalve Unio tumidus exposed to Aroclor 1254 (2006), Comp. Biochem. Physiol. C, 144, 122-129.
[Steinbrenner 2006] Steinbrenner, H.; Bilgic, E.; Alili, L.; Sies, H.; Brenneisen, P. Selenoprotein P protects endothelial cells from oxidative damage by stimulation of glutathione peroxidase expression and activity (2006), Free Radic. Res., 40, 936-943.
[Romanowska 2007] Romanowska, M.; Kikawa, K.D.; Fields, J.R.; Maciag, A.; North, S.L.; Shiao, Y.H.; Kasprzak, K.S.; Anderson, L.M. Effects of selenium supplementation on expression of glutathione peroxidase isoforms in cultured human lung adenocarcinoma cell lines (2007), Lung Cancer, 55, 35-42.
[Drevet 2006] Drevet, J.R. The antioxidant glutathione peroxidase family and spermatozoa: a complex story (2006), Mol. Cell. Endocrinol., 250, 70-79.
[Vaisberg 2005] Vaisberg, C.N.; Jelezarsky, L.V.; Dishlianova, B.; Chaushev, T.A. Activity, substrate detection and immunolocalization of glutathione peroxidase (GPx) in bovine reproductive organs and semen (2005), Theriogenology, 64, 416-428.
[Ballihaut 2007] Ballihaut, G.; Mounicou, S.; Lobinski, R. Multitechnique mass-spectrometric approach for the detection of bovine glutathione peroxidase selenoprotein: focus on the selenopeptide (2007), Anal. Bioanal. Chem., 388, 585-591.
[Toppo 2008] Toppo, S.; Vanin, S.; Bosello, V.; Tosatto, S.C. Evolutionary and structural insights into the multifaceted glutathione peroxidase (Gpx) superfamily (2008), Antioxid. Redox Signal., 10, 1501-1514.
[Tosatto 2008] Tosatto, S.C.; Bosello, V.; Fogolari, F.; Mauri, P.; Roveri, A.; Toppo, S.; Flohe, L.; Ursini, F.; Maiorino, M. The catalytic site of glutathione peroxidases (2008), Antioxid. Redox Signal., 10, 1515-1526.
[Lee 2007] Lee, P.Y.; Kho, C.W.; Lee, d.o..H.; Kang, S.; Kang, S.; Lee, S.C.; Park, B.C.; Cho, S.; Bae, K.H.; Park, S.G. Glutathione peroxidase 3 of Saccharomyces cerevisiae suppresses non-enzymatic proteolysis of glutamine synthetase in an activity-independent manner (2007), Biochem. Biophys. Res. Commun., 362, 405-409.
[Bertelsmann 2007] Bertelsmann, H.; Kuehbacher, M.; Weseloh, G.; Kyriakopoulos, A.; Behne, D. Sperm nuclei glutathione peroxidases and their occurrence in animal species with cysteine-containing protamines (2007), Biochim. Biophys. Acta, 1770, 1459-1467.
[Cunha Bastos 2007] Cunha Bastos, V.L.; Salles, J.B.; Valente, R.H.; Leon, I.R.; Perales, J.; Dantas, R.F.; Albano, R.M.; Bastos, F.F.; Cunha Bastos, J. Cytosolic glutathione peroxidase from liver of pacu (Piaractus mesopotamicus), a hypoxia-tolerant fish of the Pantanal (2007), Biochimie, 89, 1332-1342.
[Savaskan 2007a] Savaskan, N.E.; Ufer, C.; Kuehn, H.; Borchert, A. Molecular biology of glutathione peroxidase 4: from genomic structure to developmental expression and neural function (2007), Biol. Chem., 388, 1007-1017.
[Schmutzler 2007] Schmutzler, C.; Mentrup, B.; Schomburg, L.; Hoang-Vu, C.; Herzog, V.; Koehrle, J. Selenoproteins of the thyroid gland: expression, localization and possible function of glutathione peroxidase 3 (2007), Biol. Chem., 388, 1053-1059.
[Eybl 2007] Eybl, V.; Kotyzova, D.; Sykora, J.; Topolcan, O.; Pikner, R.; Mihaljevic, M.; Brtko, J.; Glattre, E. Effects of selenium and tellurium on the activity of selenoenzymes glutathione peroxidase and type I iodothyronine deiodinase, trace element thyroid level, and thyroid hormone status in rats (2007), Biol. Trace Elem. Res., 117, 105-114.
[Liu 2008] Liu, L.; Mao, S.Z.; Liu, X.M.; Huang, X.; Xu, J.Y.; Liu, J.Q.; Luo, G.M.; Shen, J.C. Functional mimicry of the active site of glutathione peroxidase by glutathione imprinted selenium-containing protein (2008), Biomacromolecules, 9, 363-368.
[Bartel 2007] Bartel, J.; Bartz, T.; Wolf, C.; Charkiewicz, E.; Kuhbacher, M.; Pohl, T.; Kyriakopoulos, A. Activity of the glutathione peroxidase-2. Differences in the selenium-dependent expression between colon and small intestine (2007), Cancer Genomics Proteomics, 4, 369-372.
[Yu 2007] Yu, Y.P.; Yu, G.; Tseng, G.; Cieply, K.; Nelson, J.; Defrances, M.; Zarnegar, R.; Michalopoulos, G.; Luo, J.H. Glutathione peroxidase 3, deleted or methylated in prostate cancer, suppresses prostate cancer growth and metastasis (2007), Cancer Res., 67, 8043-8050.
[Robertson 2007] Robertson, R.P.; Harmon, J.S. Pancreatic islet beta-cell and oxidative stress: the importance of glutathione peroxidase (2007), FEBS Lett., 581, 3743-3748.
[Savaskan 2007b] Savaskan, N.E.; Borchert, A.; Braeuer, A.U.; Kuhn, H. Role for glutathione peroxidase-4 in brain development and neuronal apoptosis: specific induction of enzyme expression in reactive astrocytes following brain injury (2007), Free Radic. Biol. Med., 43, 191-201.
[Chrissobolis 2008] Chrissobolis, S.; Didion, S.P.; Kinzenbaw, D.A.; Schrader, L.I.; Dayal, S.; Lentz, S.R.; Faraci, F.M. Glutathione peroxidase-1 plays a major role in protecting against angiotensin II-induced vascular dysfunction (2008), Hypertension, 51, 872-877.
[Zheng 2008] Zheng, K.; Board, P.G.; Fei, X.; Sun, Y.; Lv, S.; Yan, G.; Liu, J.; Shen, J.; Luo, G. A novel selenium-containing glutathione transferase zeta1-1, the activity of which surpasses the level of some native glutathione peroxidases (2008), Int. J. Biochem. Cell Biol., 40, 2090-2097.
[Barschak 2007] Barschak, A.G.; Sitta, A.; Deon, M.; Barden, A.T.; Schmitt, G.O.; Dutra-Filho, C.S.; Wajner, M.; Vargas, C.R. Erythrocyte glutathione peroxidase activity and plasma selenium concentration are reduced in maple syrup urine disease patients during treatment (2007), Int. J. Dev. Neurosci., 25, 335-338.
[Durmaz 2007] Durmaz, A.; Dikmen, N. Homocysteine effects on cellular glutathione peroxidase (GPx-1) activity under in vitro conditions (2007), J. Enzyme Inhib. Med. Chem., 22, 733-738.
[Prasad 2008] Prasad, C.V.; Kodliwadmath, M.V.; Kodliwadmath, G.B. Erythrocyte glutathione peroxidase, glutathione reductase activities and blood glutathione content in leprosy (2008), J. Infect., 56, 469-473.
[Huo 2008] Huo, R.; Wei, J.; Xu, J.; Lv, S.; Zheng, Q.; Yan, F.; Su, J.; Fan, J.; Li, J.; Duan, Y.; Yu, Y.; Jin, F.; Sun, W.; Shi, Y.; Cong, D.; Li, W.; Yan, G.; Luo, G. Human catalytic antibody Se-scFv-B3 with high glutathione peroxidase activity (2008), J. Mol. Recognit., 21, 324-329.
[Ding 2007] Ding, W.Q.; Lind, S.E. Phospholipid hydroperoxide glutathione peroxidase plays a role in protecting cancer cells from docosahexaenoic acid-induced cytotoxicity (2007), Mol. Cancer Ther., 6, 1467-1474.
[Thirunavukkarasu 2008] Thirunavukkarasu, C.; Premkumar, K.; Sheriff, A.K.; Sakthisekaran, D. Sodium selenite enhances glutathione peroxidase activity and DNA strand breaks in hepatoma induced by N-nitrosodiethylamine and promoted by phenobarbital (2008), Mol. Cell. Biochem., 310, 129-139.
[Jacobson 2007] Jacobson, G.A.; Yee, K.C.; Ng, C.H. Elevated plasma glutathione peroxidase concentration in acute severe asthma: comparison with plasma glutathione peroxidase activity, selenium and malondialdehyde (2007), Scand. J. Clin. Lab. Invest., 67, 423-430.
[Jelezarsky 2008] Jelezarsky, L.; Vaisberg, C.h.; Chaushev, T.; Sapundjiev, E. Localization and characterization of glutathione peroxidase (GPx) in boar accessory sex glands, seminal plasma, and spermatozoa and activity of GPx in boar semen (2008), Theriogenology, 69, 139-145.
[Sobekova 2009] Sobekova, A.; Holovska, K.; Lenartova, V.; Legath, J.; Javorsky, P. The alteration of glutathione peroxidase activity in rat organs after lead exposure (2009), Acta Physiol. Hung., 96, 37-44.
[Shulgin 2008] Shulgin, K.; Popova, T.; Rakhmanova, T. Isolation and purification of glutathione peroxidase (2008), Appl. Biochem. Microbiol., 44, 247-250.
[Wang 2009] Wang, Y. Differential effects of sodium selenite and nano-Se on growth performance, tissue Se distribution, and glutathione peroxidase activity of avian broiler (2009), Biol. Trace Elem. Res., 128, 184-190.
[Bae 2009] Bae, Y.; Cai, G.; Kim, S.; Zo, Y.; Kong, Y. Modular evolution of glutathione peroxidase genes in association with different biochemical properties of their encoded proteins in invertebrate animals (2009), BMC Evol. Biol., 9, 72.
[Wu 2010] Wu, L.T.; Chu, K.H. Characterization of an ovary-specific glutathione peroxidase from the shrimp Metapenaeus ensis and its role in crustacean reproduction (2010), Comp. Biochem. Physiol. B, 155, 26-33.
[Espinoza 2008] Espinoza, S.E.; Guo, H.; Fedarko, N.; DeZern, A.; Fried, L.P.; Xue, Q.L.; Leng, S.; Beamer, B.; Walston, J.D. Glutathione peroxidase enzyme activity in aging (2008), J. Gerontol. A Biol. Sci. Med. Sci., 63, 505-509.
[He 2009] He, T.; Joyner, M.J.; Katusic, Z.S. Aging decreases expression and activity of glutathione peroxidase-1 in human endothelial progenitor cells (2009), Microvasc. Res., 78, 447-452.
[Haluskova 2009] Haluskova, L.; Valentovicova, K.; Huttova, J.; Mistrik, I.; Tamas, L. Effect of abiotic stresses on glutathione peroxidase and glutathione S-transferase activity in barley root tips (2009), Plant Physiol. Biochem., 47, 1069-1074.
[Takata 2009] Takata, Y.; Morris, J.S.; King, I.B.; Kristal, A.R.; Lin, D.W.; Peters, U. Correlation between selenium concentrations and glutathione peroxidase activity in serum and human prostate tissue (2009), Prostate, 69, 1635-1642.
[Dimastrogiovanni 2009] Dimastrogiovanni, D.; Anselmi, M.; Miele, A.E.; Boumis, G.; Petersson, L.; Angelucci, F.; Nola, A.D.; Brunori, M.; Bellelli, A. Combining crystallography and molecular dynamics: The case of Schistosoma mansoni phospholipid glutathione peroxidase (2009), Proteins, 78, 259-270.
[Gallo 2009] Gallo, G.; Martino, G. Red blood cell glutathione peroxidase activity in female nulligravid and pregnant rats (2009), Reprod. Biol. Endocrinol., 7, 7-7.
[Yang 2010] Yang, W.H.; Park, S.Y.; Ji, S.; Kang, J.G.; Kim, J.-E.; Song, H.; Mook-Jung, I.; Choe, K.-M.; Cho, J.W. O-GlcNAcylation regulates hyperglycemia-induced GPX1 activation (2010), Biochem. Biophys. Res. Commun., 391, 756-761.
[Franco 2009] Franco, J.L.; Posser, T.; Dunkley, P.R.; Dickson, P.W.; Mattos, J.J.; Martins, R.; Bainy, A.C.; Marques, M.R.; Dafre, A.L.; Farina, M. Methylmercury neurotoxicity is associated with inhibition of the antioxidant enzyme glutathione peroxidase (2009), Free Radic. Biol. Med., 47, 449-457.
[Liu 2011] Liu, K.; Zhao, Y.; Chen, F.; Gu, Z.; Bu, G. Enhanced glutathione peroxidases (GPx) activity in young barley seedlings enriched with selenium (2011), Afr. J. Biotechnol., 10, 11483-11487.
[Wang 2012] Wang, L.; Harris, S.M.; Espinoza, H.M.; McClain, V.; Gallagher, E.P. Characterization of phospholipid hydroperoxide glutathione metabolizing peroxidase (gpx4) isoforms in Coho salmon olfactory and liver tissues and their modulation by cadmium (2012), Aquat. Toxicol., 114-115, 134-141.
[Doyen 2012] Doyen, P.; Rodius, F.; Lhoste, L.; Hoffmann, L.; Cauchie, H.M. Identification and mRNA expression of pi-class glutathione S-transferase and selenium-dependent glutathione peroxidase in the gudgeon Gobio gobio exposed to PCB 77 (2012), Comp. Biochem. Physiol. C, 155, 300-306.
[Zhang 2011] Zhang, L.; Liu, X.; Chen, L.; You, L.; Pei, D.; Cong, M.; Zhao, J.; Li, C.; Liu, D.; Yu, J.; Wu, H. Transcriptional regulation of selenium-dependent glutathione peroxidase from Venerupis philippinarum in response to pathogen and contaminants challenge (2011), Fish Shellfish Immunol., 31, 831-837.
[Maseko 2014] Maseko, T.; Howell, K.; Dunshea, F.; Ng, K. Selenium-enriched Agaricus bisporus increases expression and activity of glutathione peroxidase-1 and expression of glutathione peroxidase-2 in rat colon (2014), Food Chem., 146, 327-333.
[Jiao 2015] Jiao, S.; Yin, Y.; Zhang, R.; Zhong, S.; Wang, X.; Zhang, L.; Yang, L. Solvent-dependent catalytic behavior of telluride-containing guest artificial glutathione peroxidase using cumene hydroperoxide and 3-carboxyl-4-nitrobenzenethiol as substrates (2015), Asian J. Chem., 27, 2665-2668 .
[Pey 2017] Pey, A.; Zamoum, T.; Christen, R.; Merle, P.L.; Furla, P. Characterization of glutathione peroxidase diversity in the symbiotic sea anemone Anemonia viridis (2017), Biochimie, 132, 94-101 .
[Wang 2017a] Wang, Y.; Han, H.; Cui, B.; Hou, Y.; Wang, Y.; Wang, Q. A glutathione peroxidase from Antarctic psychrotrophic bacterium Pseudoalteromonas sp. ANT506 cloning and heterologous expression of the gene and characterization of recombinant enzyme (2017), Bioengineered, 5, 1-8 .
[Hidalgo 2014] Hidalgo, M.; Marchant, D.; Quidu, P.; Youcef-Ali, K.; Richalet, J.P.; Beaudry, M.; Besse, S.; Launay, T. Oxygen modulates the glutathione peroxidase activity during the L6 myoblast early differentiation process (2014), Cell. Physiol. Biochem., 33, 67-77 .
[Yin 2015] Yin, Y.; Jiao, S.; Wang, Y.; Zhang, R.; Shi, Z.; Hu, X. Construction of a artificial glutathione peroxidase with temperature-dependent activity based on a supramolecular graft copolymer (2015), ChemBioChem, 16, 670-676 .
[Guo 2015] Guo, X.; Song, J.; Guan, T.; Wang, S.; Wang, Y.; Meng, Y.; Guo, J.; Li, T.; Ma, C.; Wei, J. Characterization of recombinant human gastrointestinal glutathione peroxidase mutant produced in Escherichia coli (2015), Free Radic. Res., 49, 228-235 .
[Guo 2014] Guo, X.; Yu, Y.; Liu, X.; Zhang, Y.; Guan, T.; Xie, G.; Wei, J. Heterologous expression and characterization of human cellular glutathione peroxidase mutants (2014), IUBMB Life, 66, 212-219 .
[Kang 2014] Kang, J.M.; Ju, H.L.; Sohn, W.M.; Na, B.K. Characterization of biochemical properties of a selenium-independent glutathione peroxidase of Cryptosporidium parvum (2014), Parasitology, 141, 570-578 .
[Ibrahim 2016] Ibrahim, M.; Mohamed, M.; Ghazy, A.; El-Mogy, M.; Masoud, H. Purification and characterization of two glutathione peroxidases from embryo of the camel tick Hyalomma dromedarii (2016), Russ. J. Bioorg. Chem., 42, 272-281 .
[Song 2014] Song, J.; Yu, Y.; Xing, R.; Guo, X.; Liu, D.; Wei, J.; Song, H. Unglycosylated recombinant human glutathione peroxidase 3 mutant from Escherichia coli is active as a monomer (2014), Sci. Rep., 4, 6698 .
[Wang 2017b] Wang, X.; Fang, G.; Yang, J.; Li, Y. A thioredoxin-dependent glutathione peroxidase (OsGPX5) is required for rice normal development and salt stress tolerance (2017), Plant Mol. Biol. Rep., 35, 333-342 .
[Badr 2021] Badr, H.; El-Baz, A.; Mohamed, I.; Shetaia, Y.; El-Sayed, A.S.A.; Sorour, N. Bioprocess optimization of glutathione production by Saccharomyces boulardii biochemical characterization of glutathione peroxidase (2021), Arch. Microbiol., 203, 6183-6196 .
[Chafik 2019] Chafik, A.; Essamadi, A.; Celik, S.; Solak, K.; Mavi, A. Characterization of an interesting selenium-dependent glutathione peroxidase (Se-GPx) protecting cells against environmental stress The Camelus dromedarius erythrocytes Se-GPx (2019), Biocatal. Agricult. Biotechnol., 18, 101000 .
[Hu 2018] Hu, J.; An, B.; Pan, T.; Li, Z.; Huang, L.; Li, X. Design, synthesis, and biological evaluation of histone deacetylase inhibitors possessing glutathione peroxidase-like and antioxidant activities against Alzheimers disease (2018), Bioorg. Med. Chem., 26, 5718-5729 .
[Razygraev 2018] Razygraev, A.; Yushina, A.; Titovich, I. A method of measuring glutathione peroxidase activity in murine brain in pharmacological experiments (2018), Bull. Exp. Biol. Med., 165, 292-295 .